Reaction: a ubiquinone + theobromine + H2O = a ubiquinol + 3,7-dimethylurate
Not balanced or not checked.
Compounds:
- a ubiquinone (MNXM1088977; rheaP:9565)
- theobromine (MNXM905; chebi:28946), C7H8N4O2, charge 0, SMILES CN1C=NC2=C1C(=O)NC(=O)N2C
- H2O (WATER; mnx:WATER), H2O, charge 0, SMILES [H]O[H]
- a ubiquinol (MNXM1088978; rheaP:9566)
- 3,7-dimethylurate (MNXM1363882; chebi:68531), C7H8N4O3, charge 0, SMILES CN1C(=O)NC(=O)C2=C1NC(=O)N2C

The same reaction in each source database:
- Rhea: theobromine + a ubiquinone + H2O = 3,7-dimethylurate + a ubiquinol

Names: caffeine dehydrogenase
EC numbers: 1.17.5.2 (caffeine dehydrogenase)
Source identifiers: Rhea 77299
MetaNetX MNXR202626
